Pathway: GMP biosynthesis
Organism: Listeria welshimeri serovar 6b (strain ATCC 35897 / DSM 20650 / CCUG 15529 / CIP 8149 / NCTC 11857 / SLCC 5334 / V8)

Class: Purine metabolism

Sub-pathway: GMP from XMP (L-Gln route)
Step 1 of 1: GMP synthase [glutamine-hydrolyzing], gene guaA (lwe1071), UniProt A0AHK7, EC 6.3.5.2
  XMP + L-glutamine + ATP + H2O = GMP + L-glutamate + AMP + diphosphate + 2 H(+) [RHEA:11680]
  Evidence for the pathway: by sequence model
